EC 3.4.21.59: Tryptase (BRENDA) (part 4 of 5)
Reaction: Preferential cleavage: Arg-/-, Lys-/-, but with additional information restricted specificity than trypsin

Costanzo, M.J.; Yabut, S.C.; Zhang, H.C.; White, K.B.; de Garavilla, L.; Wang, Y.; Minor, L.K.; Tounge, B.A.; Barnakov, A.N.; Lewandowski, F.; Milligan, C.; Spurlino, J.C.; Abraham, W.M.; Boswell-Smith, V.; Page, C.P.; Maryanoff, B.E. Potent, nonpeptide inhibitors of human mast cell tryptase. Synthesis and biological evaluation of novel spirocyclic piperidine amide derivatives (2008), Bioorg. Med. Chem. Lett., 18, 2114-2121.
Organisms: Homo sapiens
Inhibitors (-): 4'-[[5-(phenylethynyl)furan-2-yl]carbonyl]spiro[1-benzofuran-3,1'-cyclohexane]-5-carboxamide; 4'-[[5-(phenylethynyl)furan-2-yl]carbonyl]spiro[1-benzofuran-3,1'-cyclohexane]-5-carboximidamide; JNJ-27390467; synthesis and inhibitory potency of spirocyclic piperidine amide derivatives as enzyme inhibitors, overview; RWJ-56423; RWJ-58643; [1'-(acetyloxy)-5'-(aminomethyl)-1',2'-dihydrospiro[cyclohexane-1,3'-indol]-4-yl][5-(phenylethynyl)furan-2-yl]methanone; [5'-(aminomethyl)-1',2'-dihydrospiro[cyclohexane-1,3'-indol]-4-yl][5-(phenylethynyl)furan-2-yl]methanone; [5'-(aminomethyl)-1'-[(methylsulfinyl)oxy]-1',2'-dihydrospiro[cyclohexane-1,3'-indol]-4-yl][5-(phenylethynyl)furan-2-yl]methanone; [5'-(aminomethyl)-1'-[(phenylsulfinyl)oxy]-1',2'-dihydrospiro[cyclohexane-1,3'-indol]-4-yl][5-(phenylethynyl)furan-2-yl]methanone; [5-(aminomethyl)spiro[1-benzofuran-3,1'-cyclohexan]-4'-yl](5-benzylfuran-2-yl)methanone; [5-(aminomethyl)spiro[1-benzofuran-3,1'-cyclohexan]-4'-yl][5-(2-phenylethyl)furan-2-yl]methanone; [5-(aminomethyl)spiro[1-benzofuran-3,1'-cyclohexan]-4'-yl][5-(phenylethynyl)furan-2-yl]methanone; [5-(aminomethyl)spiro[1-benzofuran-3,1'-cyclohexan]-4'-yl][5-(phenylsulfanyl)furan-2-yl]methanone; [5-(aminomethyl)spiro[1-benzofuran-3,1'-cyclohexan]-4'-yl][5-[(2-chlorophenyl)ethynyl]furan-2-yl]methanone; [5-(aminomethyl)spiro[1-benzofuran-3,1'-cyclohexan]-4'-yl][5-[(2-fluorophenyl)ethynyl]furan-2-yl]methanone; [5-(aminomethyl)spiro[1-benzofuran-3,1'-cyclohexan]-4'-yl][5-[(2-methoxyphenyl)ethynyl]furan-2-yl]methanone; [5-(aminomethyl)spiro[1-benzofuran-3,1'-cyclohexan]-4'-yl][5-[(2-methylphenyl)ethynyl]furan-2-yl]methanone; [5-(aminomethyl)spiro[1-benzofuran-3,1'-cyclohexan]-4'-yl][5-[(4-hydroxyphenyl)ethynyl]furan-2-yl]methanone; [5-(aminomethyl)spiro[1-benzofuran-3,1'-cyclohexan]-4'-yl][5-[(4-methylphenyl)ethynyl]furan-2-yl]methanone; [5-(aminomethyl)spiro[1-benzofuran-3,1'-cyclohexan]-4'-yl][5-[(4-tert-butylphenyl)ethynyl]furan-2-yl]methanone; [5-[(1E)-1-aminoprop-1-en-1-yl]spiro[1-benzofuran-3,1'-cyclohexan]-4'-yl][5-(phenylethynyl)furan-2-yl]methanone; [6'-(aminomethyl)-2',3'-dihydrospiro[cyclohexane-1,1'-inden]-4-yl][5-(phenylethynyl)furan-2-yl]methanone
IC50: 0.0000012 mM for [5-(aminomethyl)spiro[1-benzofuran-3,1'-cyclohexan]-4'-yl][5-[(2-methylphenyl)ethynyl]furan-2-yl]methanone (pH 7.4, 37°C); 0.0000018 mM for [5'-(aminomethyl)-1'-[(methylsulfinyl)oxy]-1',2'-dihydrospiro[cyclohexane-1,3'-indol]-4-yl][5-(phenylethynyl)furan-2-yl]methanone (pH 7.4, 37°C); 0.0000031 mM for [6'-(aminomethyl)-2',3'-dihydrospiro[cyclohexane-1,1'-inden]-4-yl][5-(phenylethynyl)furan-2-yl]methanone (pH 7.4, 37°C); 0.0000036 mM for JNJ-27390467 (pH 7.4, 37°C); 0.0000043 mM for [5-(aminomethyl)spiro[1-benzofuran-3,1'-cyclohexan]-4'-yl][5-[(2-fluorophenyl)ethynyl]furan-2-yl]methanone (pH 7.4, 37°C); 0.0000045 mM for [5-(aminomethyl)spiro[1-benzofuran-3,1'-cyclohexan]-4'-yl][5-(phenylethynyl)furan-2-yl]methanone (pH 7.4, 37°C); 0.0000052 mM for [5-(aminomethyl)spiro[1-benzofuran-3,1'-cyclohexan]-4'-yl][5-[(2-chlorophenyl)ethynyl]furan-2-yl]methanone (pH 7.4, 37°C); 0.0000057 mM for [5'-(aminomethyl)-1'-[(phenylsulfinyl)oxy]-1',2'-dihydrospiro[cyclohexane-1,3'-indol]-4-yl][5-(phenylethynyl)furan-2-yl]methanone (pH 7.4, 37°C); 0.0000083 mM for [5-(aminomethyl)spiro[1-benzofuran-3,1'-cyclohexan]-4'-yl][5-[(4-methylphenyl)ethynyl]furan-2-yl]methanone (pH 7.4, 37°C); 0.000013 mM for [5-(aminomethyl)spiro[1-benzofuran-3,1'-cyclohexan]-4'-yl][5-[(2-methoxyphenyl)ethynyl]furan-2-yl]methanone (pH 7.4, 37°C); 0.000015 mM for [1'-(acetyloxy)-5'-(aminomethyl)-1',2'-dihydrospiro[cyclohexane-1,3'-indol]-4-yl][5-(phenylethynyl)furan-2-yl]methanone (pH 7.4, 37°C); 0.000023 mM for [5'-(aminomethyl)-1',2'-dihydrospiro[cyclohexane-1,3'-indol]-4-yl][5-(phenylethynyl)furan-2-yl]methanone (pH 7.4, 37°C); 0.000028 mM for [5-(aminomethyl)spiro[1-benzofuran-3,1'-cyclohexan]-4'-yl](5-benzylfuran-2-yl)methanone (pH 7.4, 37°C); 0.000059 mM for [5-[(1E)-1-aminoprop-1-en-1-yl]spiro[1-benzofuran-3,1'-cyclohexan]-4'-yl][5-(phenylethynyl)furan-2-yl]methanone (pH 7.4, 37°C); 0.000082 mM for [5-(aminomethyl)spiro[1-benzofuran-3,1'-cyclohexan]-4'-yl][5-(2-phenylethyl)furan-2-yl]methanone (pH 7.4, 37°C); 0.00009 mM for [5-(aminomethyl)spiro[1-benzofuran-3,1'-cyclohexan]-4'-yl][5-(phenylsulfanyl)furan-2-yl]methanone (pH 7.4, 37°C); 0.0007 mM for [5-(aminomethyl)spiro[1-benzofuran-3,1'-cyclohexan]-4'-yl][5-[(4-tert-butylphenyl)ethynyl]furan-2-yl]methanone (pH 7.4, 37°C); 0.00078 mM for 4'-[[5-(phenylethynyl)furan-2-yl]carbonyl]spiro[1-benzofuran-3,1'-cyclohexane]-5-carboximidamide (pH 7.4, 37°C); 0.0032 mM for [5-(aminomethyl)spiro[1-benzofuran-3,1'-cyclohexan]-4'-yl][5-[(4-hydroxyphenyl)ethynyl]furan-2-yl]methanone (pH 7.4, 37°C)
Source tissue: commercial preparation (from lung); lung (commercial preparation); mast cell
Subunits: tetramer
pH optimum: 7.4 (assay at)
Temperature optimum: 37 °C (assay at)
Names used: beta-tryptase; Mast cell tryptase

Dacre, K.J.; McAleese, S.M.; Knight, P.; McGorum, B.C.; Pemberton, A.D. cDNA cloning and substrate specificity of equine tryptase, a possible mediator in equine heaves (2006), Clin. Exp. Allergy, 36, 1303-1309.
Organisms: Equus caballus
Protein: mtc1 (Q7YS62) (gene mtc1; gene mtc1)
Natural substrates and products: fibrinogen + H2O -> fibrin + ?
Substrates and products: equine tryptase has alanine at residue 216, rather than glycine, which confers increased arginine substrate specificity in vitro and may restrict fibrinogenolysis in vivo; N-(p-tosyl)-Gly-Pro-Arg-4-nitroanilide + H2O -> N-(p-tosyl)-Gly-Pro-Arg + 4-nitroaniline; N-(p-tosyl)-Gly-Pro-Lys-4-nitroanilide + H2O -> N-(p-tosyl)-Gly-Pro-Lys + 4-nitroaniline; S2366 + H2O -> ?
KM: kinetics; 0.922 mM for N-(p-tosyl)-Gly-Pro-Arg-4-nitroanilide (pH 8.0, 22°C); 2.849 mM for N-(p-tosyl)-Gly-Pro-Lys-p-nitroanilide (pH 8.0, 22°C)
kcat: 12 s-1 for N-(p-tosyl)-Gly-Pro-Lys-p-nitroanilide (pH 8.0, 22°C); 23.5 s-1 for N-(p-tosyl)-Gly-Pro-Arg-4-nitroanilide (pH 8.0, 22°C)
Source tissue: lung; mast cell
pH optimum: 7.5-8 (assay at)
Temperature optimum: 22 °C (assay at room temperature)
Cloning: gene mtc1, DNA and amino acid sequence determination and analysis, equine tryptase has alanine at residue 216, rather than glycine, which confers increased arginine substrate specificity in vitro and may restrict fibrinogenolysis in vivo
Names used: Mast cell tryptase

Hallgren, J.; Pejler, G. Biology of mast cell tryptase. An inflammatory mediator (2006), FEBS J., 273, 1871-1895.
Organisms: Homo sapiens, Mus musculus
Protein: C57BL/6 mice, no TMT activity in but not BALB/c or 129/Sv mice [Mus musculus]
Natural substrates and products: the enzyme is an inflammation mediator [Homo sapiens]; the enzyme is an inflammation mediator, mMCP-6 is a major storage component of connective tissue-type mast cells, and is not normally released into the environment [Mus musculus]
Localisation: extracellular (alpha-tryptase is present at low levels in the circulation, even in the absence of mast cell degranulation) [Homo sapiens]; extracellular (extracellular matrix that surrounds the degranulated mast cell, MCP-6) [Mus musculus]; secretory granule [Mus musculus, Homo sapiens]
Source tissue: ear (connective tissues of adult mice, MCP-7) [Mus musculus]; heart [Mus musculus, Homo sapiens]; HMC-1 cell (isozyme gammaI-tryptase and gammaII-tryptase) [Homo sapiens]; lung [Mus musculus, Homo sapiens]; mast cell (airway mast cells and mast cell-like cell line, HMC-1, delta-tryptase is primarily expressed by mast cells, in tissues such as colon, lung and heart as well as in HMC-1 cells) [Homo sapiens]; mast cell (mMCP-6 is exclusively expressed in connective tissuetype mast cells, mMCP-7 occurs in early stage cultures of bone marrow-derived mast cells, MCP-11 expression is highest at early stages of mast cell development) [Mus musculus]; mMCP-6, mMCP-7 can be detected in plasma as early as 20 min after mast cell degranulation [Mus musculus]; plasma [Mus musculus]; skin (connective tissues of adult mice, MCP-7) [Mus musculus]
Subunits: tetramer (alpha- and beta-tryptase, active form) [Mus musculus, Homo sapiens]
Cloning: expression pattern and sequence comparisons of isozymes, overview [Mus musculus, Homo sapiens]
Names used: alpha-tryptase [Mus musculus, Homo sapiens]; beta-tryptase [Mus musculus, Homo sapiens]; delta-tryptase [Mus musculus, Homo sapiens]; gamma-tryptase [Mus musculus, Homo sapiens]; Mast cell tryptase [Mus musculus, Homo sapiens]; MCP-11 [Mus musculus]; MCP-6 [Mus musculus]; MCP-7 [Mus musculus]; Prss31 [Mus musculus]; TMT [Mus musculus]; transmembrane tryptase [Mus musculus]

Fukuoka, Y.; Schwartz, L.B. Active monomers of human beta-tryptase have expanded substrate specificities (2007), Int. Immunopharmacol., 7, 1900-1908.
Organisms: Homo sapiens
Protein: genes TPSAB 1 and TPSB2
Natural substrates and products: complement component 3 + H2O -> ? (digestion); Fibrinogen + H2O -> ? (digestion); Fibronectin + H2O -> ? (digestion); beta-tryptase is involved in the pathogenesis of airway inflammation, the enzyme accounts for more than 25% or total protein in human mast cells, activated cells release the enzyme along with histamine and heparin proteoflycans, overview; pro-matrix metalloprotease-3 + H2O -> ? (digestion); Pro-urokinase + H2O -> ? (digestion); protease-activated receptor-2 + H2O -> ? (digestion)
Substrates and products: the enzyme is a serine protease that is a major and selective component of the secretory granules of all human mast cells, active monomers of human beta-tryptase have expanded substrate specificities, overview
Inhibitors (-): antithrombin III; BPTI; SBTII
Localisation: extracellular (secreted from activated mast cells); secretory granule
Source tissue: mast cell (synthesis)
Subunits: monomer (a homotetramer with the active sites facing into the central cavity of the four monomers, the monomers are active, when stabilized by heparin-proteoglycan, and have expanded substrate specificities, overview); tetramer (a homotetramer with the active sites facing into the central cavity of the four monomers, the monomers are active, when stabilized by heparin-proteoglycan, and have expanded substrate specificities, overview)
Molecular weight: 100000 Da (enzyme-antithrombin III complex, gel filtration)
pH optimum: 6 (assay at)
Temperature optimum: 37 °C (assay at)
pH stability: inactivation of active monomers at neutral pH without stabilization by heparin-proteoglycans
Stability: heparin-proteoglycan stabilizes the active enzyme monomers
Purification: native enzyme by gel filtration
Renaturation: reconstitution of active tetramer from inactive monomers, overview
Names used: beta-tryptase

Pang, L.; Nie, M.; Corbett, L.; Sutcliffe, A.; Knox, A.J. Mast cell beta-tryptase selectively cleaves eotaxin and RANTES and abrogates their eosinophil chemotactic activities (2006), J. Immunol., 176, 3788-3795.
Organisms: Homo sapiens
Natural substrates and products: the lack of eosinophils in asthmatic airway smooth muscle bundles in contrast to the large number of mast cells is a key feature of asthma and is caused by beta-tryptase abrogating the eosinophil chemotactic activities of ASM cell-derived eosinophil chemoattractants such as eotaxin and RANTES, overview
Substrates and products: N-benzoyl-DL-arginine-4-nitroanilide + H2O -> N-benzoyl-DL-arginine + 4-nitroaniline
Activators (+): heparin (activates)
Inhibitors (-): leupeptin
Specific activity: 1000 µmol/min/mg (purified commercial preparation from lung)
Source tissue: commercial preparation (purified from lung); lung (purified commercial preparation); mast cell
Names used: beta-tryptase; mast cell-specific protease

Rohr, K.B.; Selwood, T.; Marquardt, U.; Huber, R.; Schechter, N.M.; Bode, W.; Than, M.E. X-ray structures of free and leupeptin-complexed human alphaI-tryptase mutants: indication for an alpha-beta-tryptase transition (2006), J. Mol. Biol., 357, 195-209.
Organisms: Homo sapiens
Substrates and products: beta-tryptase is a tetramer that has enzymatic activity, but requires heparin binding to maintain functional and structural stability, alpha-tryptase has little, if any, enzymatic activity but is a stable tetramer in the absence of heparin, both forms are in a two-state equilibrium, which is influenced by the residues in the vicinity of the active site and by inhibitor/substrate binding, substrate binding structure, overview, Asp216 and Lys192 are the main determinants of tryptase activity
Inhibitors (-): leupeptin (binding structure with alpha- and beta-tryptase, overview)
Source tissue: mast cell
Variants: D216G (site-directed mutagenesis, alphaI-tryptase mutant, crystal structure determination and analysis, the sole mutation of Asp216 to Gly produces a protease with catalytic and instability properties intermediate between those of alpha and beta-tryptases); K192Q (site-directed mutagenesis, alphaI-tryptase mutant, crystal structure determination and analysis, the single mutation of Lys192 to Gln had no effect on activity or enzyme stability); K192Q/D216G (site-directed mutagenesis, alphaI-tryptase mutant, crystal structure determination and analysis)
Subunits: tetramer (beta-tryptase is a tetramer that has enzymatic activity, but requires heparin binding to maintain functional and structural stability, alpha-tryptase has little, if any, enzymatic activity, probably due to a cryptic active site, but is a stable tetramer in the absence of heparin, both forms are in a two-state equilibrium, which is influenced by the residues in the vicinity of the active site and by inhibitor/substrate binding, overview)
Crystal structure: co-crystallization of free and of leupeptin-complexed alphaI-tryptase mutants, 12 mg/ml protein in 10 mM Mops, pH 6.8, 0.7 M NaCl and 0.2 mM leupeptin at room temperature, sitting drop vapor diffusion method, equilibration against reservoir buffer containing 28% PEG 1500, 2 weeks, X-ray diffraction structure determination and anaylsis at 1.6 A resolution, molecular replacement
Cloning: expression of alphaI-tryptase mutants in insect cells
Purification: recombinant alphaI-tryptase mutants from insect cells
Names used: alpha-tryptase; beta-tryptase; tryptase alpha; tryptase beta

Spichalska, B.; Lesner, A.; Wysocka, M.; Sledz, M.; Legowska, A.; Jaskiewicz, A.; Miecznikowska, H.; Rolka, K. The influence of substrate peptide length on human beta-tryptase specificity (2008), J. Pept. Sci., 14, 917-923.
Organisms: Homo sapiens
Substrates and products: Ac-Arg-Asn-Lys-5-amino-2-nitrobenzoylamide + H2O -> ? (chromogenic substrate); Ac-Ile-Arg-Asn-Lys-5-amino-2-nitrobenzoylamide + H2O -> ? (chromogenic substrate); Ac-Pro-Ile-Arg-Asn-Lys-5-amino-2-nitrobenzoylamide + H2O -> ? (chromogenic substrate, best peptide substrate); Ala-Ala-Pro-Ile-Arg-Asn-Lys-5-amino-2-nitrobenzoylamide + H2O -> ? (chromogenic substrate, high activity); Ala-Pro-Ile-Arg-Asn-Lys-5-amino-2-nitrobenzoylamide + H2O -> ? (chromogenic substrate); Arg-Asn-Lys-5-amino-2-nitrobenzoylamide + H2O -> ? (chromogenic substrate); Ile-Arg-Asn-Lys-5-amino-2-nitrobenzoylamide + H2O -> ? (chromogenic substrate); the unique structure of the proteinase comprises four almost identical monomer subunits arranged in a square flat ring with its substrate pockets faced inside, forming a tetramer with a central pore that can be penetrated by a short peptide, the optimal length of the tryptase substrate is a pentasaccharide, substrate specificity and cleavage pattern, screening of a peptide library, overview; Pro-Ile-Arg-Asn-Lys-5-amino-2-nitrobenzoylamide + H2O -> ? (chromogenic substrate, best peptide substrate)
KM: 0.04 mM for Ala-Ala-Pro-Ile-Arg-Asn-Lys-5-amino-2-nitrobenzoylamide; 0.044 mM for Pro-Ile-Arg-Asn-Lys-5-amino-2-nitrobenzoylamide; 0.05 mM for Ac-Arg-Asn-Lys-5-amino-2-nitrobenzoylamide; 0.053 mM for Ala-Pro-Ile-Arg-Asn-Lys-5-amino-2-nitrobenzoylamide; 0.062 mM for Ac-Ile-Arg-Asn-Lys-5-amino-2-nitrobenzoylamide; 0.071 mM for Ac-Pro-Ile-Arg-Asn-Lys-5-amino-2-nitrobenzoylamide; 0.1 mM for Arg-Asn-Lys-5-amino-2-nitrobenzoylamide; 0.111 mM for Ile-Arg-Asn-Lys-5-amino-2-nitrobenzoylamide
kcat: 141 s-1 for Ac-Arg-Asn-Lys-5-amino-2-nitrobenzoylamide; 159 s-1 for Arg-Asn-Lys-5-amino-2-nitrobenzoylamide; 187 s-1 for Ala-Ala-Pro-Ile-Arg-Asn-Lys-5-amino-2-nitrobenzoylamide; 199 s-1 for Ile-Arg-Asn-Lys-5-amino-2-nitrobenzoylamide; 233 s-1 for Ala-Pro-Ile-Arg-Asn-Lys-5-amino-2-nitrobenzoylamide; 367 s-1 for Ac-Ile-Arg-Asn-Lys-5-amino-2-nitrobenzoylamide; 378 s-1 for Ac-Pro-Ile-Arg-Asn-Lys-5-amino-2-nitrobenzoylamide; 435 s-1 for Pro-Ile-Arg-Asn-Lys-5-amino-2-nitrobenzoylamide
Names used: beta-tryptase

Storjord, E.; Nielsen, E.W. Tryptase levels after suxamethonium administration and defibrillation (2008), Acta Anaesthesiol. Scand., 52, 838-840.
Organisms: Homo sapiens
Activators (+): tryptase levels do not increase in patients undergoing elective defibrillation or electro convulsive therapy with the administration of suxamethonium
Names used: S-tryptase (commercial name UNICAP Tryptase)

Coffman, L.G.; Brown, J.C.; Johnson, D.A.; Parthasarathy, N.; DAgostino, R.B.; Lively, M.O.; Hua, X.; Tilley, S.L.; Muller-Esterl, W.; Willingham, M.C.; Torti, F.M.; Torti, S.V. Cleavage of high-molecular-weight kininogen by elastase and tryptase is inhibited by ferritin (2008), Am. J. Physiol. Lung Cell Mol. Physiol., 294, L505-L515.
Organisms: Mus musculus
Substrates and products: high-molecular-weight kininogen + H2O -> ?; ferritin is not a substrate for tryptase; N-benzyloxycarbonyl-Gly-Pro-Arg-p-nitroanilide + H2O -> ?
Inhibitors (-): ferritin (ferritin can retard the cleavage of both native oxidized high-molecular-weight kininogen by tryptase, initial rates of cleavage are reduced 45-75% in the presence of ferritin)

McNeil, H.P.; Shin, K.; Campbell, I.K.; Wicks, I.P.; Adachi, R.; Lee, D.M.; Stevens, R.L. The mouse mast cell-restricted tetramer-forming tryptases mouse mast cell protease 6 and mouse mast cell protease 7 are critical mediators in inflammatory arthritis (2008), Arthritis Rheum., 58, 2338-2346.
Organisms: Mus musculus
Natural substrates and products: mast cell-derived tryptase-heparin complexes play important roles in mouse bovine serum albumin/interleukin-1beta-induced arthritis
Source tissue: mast cell
Names used: mast cell protease 6; mast cell protease 7; MC protease 6; MC protease 7; MCP-6; MCP-7

Kim, M.S.; Kim, Y.K.; Lee, D.H.; Seo, J.E.; Cho, K.H.; Eun, H.C.; Chung, J.H. Acute exposure of human skin to ultraviolet or infrared radiation or heat stimuli increases mast cell numbers and tryptase expression in human skin in vivo (2009), Br. J. Dermatol., 160, 393-402.
Organisms: Homo sapiens
Activators (+): acute exposure of human skin to ultraviolet or infrared radiation or heat stimuli increases mast cell numbers and tryptase expression in human skin in vivo
Source tissue: mast cell; skin
Names used: mast cell-specific tryptase

Gerdes, S.; Kurrat, W.; Mrowietz, U. Serum mast cell tryptase is not a useful marker for disease severity in psoriasis or atopic dermatitis (2009), Br. J. Dermatol., 160, 736-740.
Organisms: Homo sapiens
Source tissue: mast cell; serum
Application: medicine (there is no correlation of serum tryptase level with either the severity of psoriasis or the severity of atopic dermatitis, serum total tryptase does not prove to be a useful tool in assessing severity of psoriasis or atopic dermatitis)
Names used: serum mast cell tryptase; serum tryptase

Ribatti, D.; Nico, B.; Finato, N.; Crivellato, E.; Beltrami, C.A. Co-localization of tryptase and cathepsin-G in mast cells in cutaneous mastocytosis (2009), Cancer Lett., 279, 209-212.
Organisms: Homo sapiens
Localisation: secretory granule; secretory granule (tryptase and cathepsin-G are colocalized in skin mast cell secretory granules)
Source tissue: mast cell; mast cell (skin mast cell); skin
Application: medicine (the number of both tryptase- and cathepsin-G-positive mast cells is significantly higher in cutaneous mastocytosis as compared to normal skin)
Names used: tryptase

Potier, A.; Lavigne, C.; Chappard, D.; Verret, J.L.; Chevailler, A.; Nicolie, B.; Drouet, M. Cutaneous manifestations in Hymenoptera and Diptera anaphylaxis: relationship with basal serum tryptase (2009), Clin. Exp. Allergy, 39, 717-725.
Organisms: Homo sapiens
Source tissue: skin
Names used: basal serum tryptase

Masuko, K.; Murata, M.; Xiang, Y.; Nakamura, H.; Yudoh, K.; Nishioka, K.; Beppu, M.; Kato, T. Tryptase enhances release of vascular endothelial growth factor from human osteoarthritic chondrocytes (2008), Clin. Exp. Rheumatol., 25, 860-865.
Organisms: Homo sapiens
Natural substrates and products: beta-tryptase enhances release of vascular endothelial growth factor from human osteoarthritic chondrocytes
Source tissue: lung; mast cell
Names used: beta-tryptase

de Rossi, T.M.; Krauss, N.; Wilken, V.; Giera, B.; Konturek, P.C.; Kressel, J.; Hahn, E.G.; Raithel, M. Mast cell tryptase in sera of patients with Crohns disease and mastocytosis (2009), Eur. J. Gastroenterol. Hepatol., 21, 273-277.
Organisms: Homo sapiens
Source tissue: serum
Application: medicine (serum mast cell tryptase level is significantly increased in untreated patients with mastocytosis)
Names used: Mast cell tryptase

Bonadonna, P.; Perbellini, O.; Passalacqua, G.; Caruso, B.; Colarossi, S.; Dal Fior, D.; Castellani, L.; Bonetto, C.; Frattini, F.; Dama, A.; Martinelli, G.; Chilosi, M.; Senna, G.; Pizzolo, G.; Zanotti, R. Clonal mast cell disorders in patients with systemic reactions to Hymenoptera stings and increased serum tryptase levels (2009), J. Allergy Clin. Immunol., 123, 680-686.
Organisms: Homo sapiens
Source tissue: mast cell; serum
Application: medicine (the concomitant presence of systemic reactions (especially anaphylaxis) after Hymenoptera stings and increased serum baseline tryptase levels strongly suggests that a bone marrow examination is indicated for the diagnosis of clonal mast cell disease); medicine (the serum basal tryptase level can be the indirect link between systemic mastocytosis and Hymenoptera venom allergy)
Names used: sBT; serum baseline tryptase; tryptase

Shin, K.; Watts, G.F.; Oettgen, H.C.; Friend, D.S.; Pemberton, A.D.; Gurish, M.F.; Lee, D.M. Mouse mast cell tryptase mMCP-6 is a critical link between adaptive and innate immunity in the chronic phase of Trichinella spiralis infection (2008), J. Immunol., 180, 4885-4891.
Organisms: Mus musculus
Natural substrates and products: mast cell secretion of the tryptase MCP-6 contributes to eosinophil recruitment to the site of Trichinella spiralis larval infection
Source tissue: mast cell
Names used: Mast cell tryptase; MCP-6

Tsujii, K.; Andoh, T.; Ui, H.; Lee, J.B.; Kuraishi, Y. Involvement of tryptase and proteinase-activated receptor-2 in spontaneous itch-associated response in mice with atopy-like dermatitis (2009), J. Pharmacol. Sci., 109, 388-395.
Organisms: Mus musculus
Substrates and products: N-p-tosyl-Gly-Pro-Arg-p-nitroanilide + H2O -> N-p-tosyl-Gly-Pro-Arg + p-nitroaniline
Source tissue: mast cell; skin
Application: medicine (tryptase is involved in the itch of chronic dermatitis)

Jiang, Y.F.; Zhao, F.D.; Li, X.B.; Ning, Y.X.; Zhi, X.L.; Qian, R.Z.; Yin, L.H. Effects of RNA interference-induced tryptase down-regulation in P815 cells on IL-6 and TNF-alpha release of endothelial cells (2008), J. Zhejiang Univ. Sci. B, 9, 656-661.
Organisms: Mus musculus
Inhibitors (-): tryptase-small-interfering RNA vector inhibits tryptase expression in P815 cells, reduced tryptase expression significantly inhibits the synthesis and release of interleukin-6 and tissue necrosis factor-alpha in vascular endothelial cells
Source tissue: mast cell; mastocytoma cell; P-815 cell

McEuen, A.R.; Walls, A.F. Purification and characterization of mast cell tryptase and chymase from human tissues (2008), Methods Mol. Med., 138, 299-317.
Organisms: Homo sapiens
Source tissue: mast cell tryptase predominates in mast cells of mucosal tissue

Rojas, I.G.; Martinez, A.; Brethauer, U.; Grez, P.; Yefi, R.; Luza, S.; Marchesani, F.J. Actinic cheilitis: epithelial expression of COX-2 and its association with mast cell tryptase and PAR-2 (2009), Oral Oncol., 45, 284-290.
Organisms: Homo sapiens
Natural substrates and products: proteinase-activated receptor-2 + H2O -> ? (tryptase may contribute to cyclooxygenase-2 upregulation by epithelial proteinase-activated receptor-2 activation during early lip carcinogenesis)
Source tissue: lip; mast cell
Names used: Mast cell tryptase

Carr, M.N.; Torres, S.M.; Koch, S.N.; Reiter, L.V. Investigation of the pruritogenic effects of histamine, serotonin, tryptase, substance P and interleukin-2 in healthy dogs (2009), Vet. Dermatol., 20, 105-110.
Organisms: Homo sapiens
Source tissue: lung
Names used: Mast cell tryptase

Fineschi, V.; Riezzo, I.; Cantatore, S.; Pomara, C.; Turillazzi, E.; Neri, M. Complement C3a expression and tryptase degranulation as promising histopathological tests for diagnosing fatal amniotic fluid embolism (2009), Virchows Arch., 454, 283-290.
Organisms: Homo sapiens
Source tissue: mast cell pulmonary mast cell

Chang, E.H.; Lee, J.H.; Zabner, J. Tryptase does not alter transepithelial conductance or paracellular permeability in human airway epithelial cells (2010), Am. J. Rhinol. Allergy, 24, 126-128.
Organisms: Homo sapiens
Substrates and products: D-phenylalanyl-pipecolyl-L-arginine-4-nitroanilide + H2O -> D-phenylalanyl-pipecolyl-L-arginine + 4-nitroaniline
Function: physiological function (tryptase does not alter paracellular permeability in human airway cells over min or hours, and tryptase does not alter the structure of the cell tight junction)
Source tissue: respiratory epithelium cell

Yeong, P.; Ning, Y.; Xu, Y.; Li, X.; Yin, L. Tryptase promotes human monocyte-derived macrophage foam cell formation by suppressing LXRalpha activation (2010), Biochim. Biophys. Acta, 1801, 567-576.
Organisms: Homo sapiens
Inhibitors (-): APC366 (N-(1-hydroxy-2-naphthoyl)-L-arginyl-L-prolinamide, selective inhibitor of mast cell tryptase)
Function: physiological function (tryptase increases the lipid accumulation in human monocyte THP-1-derived macrophages and promotes foam cell formation in vitro via suppressing LXRalpha activation)
Source tissue: lung
Names used: Mast cell tryptase

Schaschke, N.; Sommerhoff, C. Upgrading a natural product: Inhibition of human beta-tryptase by cyclotheonamide analogues (2010), ChemMedChem, 5, 367-370.
Organisms: Homo sapiens
Inhibitors (-): 4-amino-N-[(9S,12R,16R)-16-(4-aminobutyl)-12-[(2S)-butan-2-yl]-9-(4-hydroxybenzyl)-2,6,11,14,18-pentaoxo-1,5,10,13,17-pentaazabicyclo[17.2.1]docos-7-en-3-yl]butanamide; 5-amino-N-[(9S,12R,16R)-16-(4-aminobutyl)-12-[(2S)-butan-2-yl]-9-(4-hydroxybenzyl)-2,6,11,14,18-pentaoxo-1,5,10,13,17-pentaazabicyclo[17.2.1]docos-7-en-3-yl]pentanamide; 6-amino-N-[(9S,12R,16R)-12-[(2S)-butan-2-yl]-16-(3-carbamimidamidopropyl)-9-(4-hydroxybenzyl)-2,6,11,14,18-pentaoxo-1,5,10,13,17-pentaazabicyclo[17.2.1]docos-7-en-3-yl]hexanamide; 6-amino-N-[(9S,12R,16R)-16-(4-aminobutyl)-12-[(2S)-butan-2-yl]-9-(4-hydroxybenzyl)-2,6,11,14,18-pentaoxo-1,5,10,13,17-pentaazabicyclo[17.2.1]docos-7-en-3-yl]hexanamide; 7-amino-N-[(9S,12R,16R)-16-(4-aminobutyl)-12-[(2S)-butan-2-yl]-9-(4-hydroxybenzyl)-2,6,11,14,18-pentaoxo-1,5,10,13,17-pentaazabicyclo[17.2.1]docos-7-en-3-yl]heptanamide; APC-366; cyclotheonamide E4; N-[(9S,12R,16R)-12-[(2S)-butan-2-yl]-16-(3-carbamimidamidopropyl)-9-(4-hydroxybenzyl)-2,6,11,14,18-pentaoxo-1,5,10,13,17-pentaazabicyclo[17.2.1]docos-7-en-3-yl]acetamide; N-[(9S,12R,16R)-16-(4-aminobutyl)-12-[(2S)-butan-2-yl]-9-(4-hydroxybenzyl)-2,6,11,14,18-pentaoxo-1,5,10,13,17-pentaazabicyclo[17.2.1]docos-7-en-3-yl]acetamide
Ki: 0.000007 mM for 6-amino-N-[(9S,12R,16R)-12-[(2S)-butan-2-yl]-16-(3-carbamimidamidopropyl)-9-(4-hydroxybenzyl)-2,6,11,14,18-pentaoxo-1,5,10,13,17-pentaazabicyclo[17.2.1]docos-7-en-3-yl]hexanamide; 0.000012 mM for 5-amino-N-[(9S,12R,16R)-16-(4-aminobutyl)-12-[(2S)-butan-2-yl]-9-(4-hydroxybenzyl)-2,6,11,14,18-pentaoxo-1,5,10,13,17-pentaazabicyclo[17.2.1]docos-7-en-3-yl]pentanamide; 0.000016 mM for 6-amino-N-[(9S,12R,16R)-16-(4-aminobutyl)-12-[(2S)-butan-2-yl]-9-(4-hydroxybenzyl)-2,6,11,14,18-pentaoxo-1,5,10,13,17-pentaazabicyclo[17.2.1]docos-7-en-3-yl]hexanamide; 0.000023 mM for 7-amino-N-[(9S,12R,16R)-16-(4-aminobutyl)-12-[(2S)-butan-2-yl]-9-(4-hydroxybenzyl)-2,6,11,14,18-pentaoxo-1,5,10,13,17-pentaazabicyclo[17.2.1]docos-7-en-3-yl]heptanamide; 0.001 mM for 4-amino-N-[(9S,12R,16R)-16-(4-aminobutyl)-12-[(2S)-butan-2-yl]-9-(4-hydroxybenzyl)-2,6,11,14,18-pentaoxo-1,5,10,13,17-pentaazabicyclo[17.2.1]docos-7-en-3-yl]butanamide; 0.04 mM for N-[(9S,12R,16R)-12-[(2S)-butan-2-yl]-16-(3-carbamimidamidopropyl)-9-(4-hydroxybenzyl)-2,6,11,14,18-pentaoxo-1,5,10,13,17-pentaazabicyclo[17.2.1]docos-7-en-3-yl]acetamide; 0.38 mM for N-[(9S,12R,16R)-16-(4-aminobutyl)-12-[(2S)-butan-2-yl]-9-(4-hydroxybenzyl)-2,6,11,14,18-pentaoxo-1,5,10,13,17-pentaazabicyclo[17.2.1]docos-7-en-3-yl]acetamide
IC50: 0.0000051 mM for cyclotheonamide E4
Source tissue: mast cell
Subunits: homotetramer (2 * 000, SDS-PAGE)
Names used: beta-tryptase

Gonzalez-Quintela, A.; Vizcaino, L.; Gude, F.; Rey, J.; Meijide, L.; Fernandez-Merino, C.; Linneberg, A.; Vidal, C. Factors influencing serum total tryptase concentrations in a general adult population (2010), Clin. Chem. Lab. Med., 48, 701-706.
Organisms: Homo sapiens
Expression: up-regulated (tryptase levels are higher in individuals that are non-atopic, overweight, or have metabolic syndrome compared to individuals that are atopic, normal weight, or do not have the metabolic syndrome, however, these associations are attenuated after adjusting for age)
Source tissue: serum
Names used: Mast cell tryptase

Dugas-Breit, S.; Przybilla, B.; Dugas, M.; Arnold, A.; Pfundstein, G.; Kuechenhoff, H.; Rueff, F. Serum concentration of baseline mast cell tryptase: evidence for a decline during long-term immunotherapy for Hymenoptera venom allergy (2010), Clin. Exp. Allergy, 40, 643-649.
Organisms: Homo sapiens
Expression: down-regulated (Hymenoptera venom immunotherapy is associated with a small, but continuous decrease of baseline serum mast cell tryptase concentration over time)
Source tissue: serum
Names used: Mast cell tryptase

Ricci, G.; Zannoni, M.; Cigolini, D.; Caroselli, C.; Codogni, R.; Caruso, B.; Bonello, E.; Rocca, G.P. Tryptase serum level as a possible indicator of scombroid syndrome (2010), Clin. Toxicol. (Phila.), 48, 203-206.
Organisms: Homo sapiens
Source tissue: serum
Application: medicine (tryptase serum concentrations can discriminate between the allergic and histamine fish poisoning syndromes)

Lee, J.W.; Park, J.H.; Park, D.I.; Park, J.H.; Kim, H.J.; Cho, Y.K.; Sohn, C.I.; Jeon, W.K.; Kim, B.I. Subjects with diarrhea-predominant IBS have increased rectal permeability responsive to tryptase (2010), Digest. Dis. Sci., 55, 2922-2928.
Organisms: Homo sapiens
Substrates and products: tosyl-glycine-L-proline-L-arginine-4-nitroanilide + H2O -> tosyl-glycine-L-proline-L-arginine + 4-nitroaniline
Inhibitors (-): Nafamostat (complete inhibition at 0.1 mM)
Function: physiological function (tryptase plays an important role in the control of human colonic mucosal permeability, and enhanced tryptase activity is responsible for the increased permeability of rectal mucosa in irritable bowel syndrome patients)
Names used: Mast cell tryptase